Organism: Homo sapiens
Source: UniProt keyword, keyword

Members (71):
- ABLIM1, ABLIM2, ABLIM3, AJUBA, CRIP1, CRIP2, CRIP3, CSRP1, CSRP2, CSRP3, FBLIM1, FHL1, FHL2, FHL3, FHL5, ISL1, ISL2, LASP1, LDB3, LHX1, LHX2, LHX3, LHX4, LHX5, LHX6, LHX8, LHX9, LIMA1, LIMCH1, LIMD1, LIMD2, LIMK1, LIMK2, LIMS1, LIMS2, LIMS3, LIMS4, LMCD1, LMO1, LMO2, LMO3, LMO4, LMO7, LMX1A, LMX1B, LPP, LPXN, MICAL1, MICAL2, MICAL3
- MICALL1, MICALL2, NRAP, PDLIM1, PDLIM2, PDLIM3, PDLIM4, PDLIM5, PDLIM7, PRICKLE1, PRICKLE2, PRICKLE3, PRICKLE4, PXN, SCEL, TES, TGFB1I1, TRIP6, WTIP, ZNF185, ZYX

Category: LIM domain